hsa-miR-6738-5p
Homo sapiens, miRTarBase

Content: experimentally tested microRNA to target interactions; genes are those of the organism named

Weak evidence from HITS-CLIP, PMID 19536157 (3):
AJAP1, SRCIN1, TMEM11

Weak evidence from HITS-CLIP, PMID 23313552 (4):
- ITPRIPL2 (ITPRIP like 2)
- ENTREP3 (endosomal transmembrane epsin interactor 3)
- MTA1 (metastasis associated 1)
- SLC2A5 (solute carrier family 2 member 5)

Weak evidence from HITS-CLIP, PMID 23824327 (5):
- ALDOC (aldolase, fructose-bisphosphate C)
- ARK2C (arkadia (RNF111) C-terminal like ring finger ubiquitin ligase 2C)
- FBLIM1 (filamin binding LIM protein 1)
- NCS1 (neuronal calcium sensor 1)
- ZC2HC1A (zinc finger C2HC-type containing 1A)

Weak evidence from HITS-CLIP, PMID 24906430 (2):
CDK15, KCNQ5

Weak evidence from HITS-CLIP, PMID 27418678 (2):
- KIF3B (kinesin family member 3B)
- REEP3 (receptor accessory protein 3)

Weak evidence from PAR-CLIP, PMID 20371350 (6):
- ARPC3 (actin related protein 2/3 complex subunit 3)
- BAK1 (BCL2 antagonist/killer 1)
- MMP17 (matrix metallopeptidase 17)
- PLAGL2 (PLAG1 like zinc finger 2)
- RAP1GAP2 (RAP1 GTPase activating protein 2)
- SLC16A1 (solute carrier family 16 member 1)

Weak evidence from PAR-CLIP, PMID 21572407 (1):
- RAD18 (RAD18 E3 ubiquitin protein ligase)

Weak evidence from PAR-CLIP, PMID 22012620 (4):
GJB7 NUP93 SHMT1 TMEM86A

Weak evidence from PAR-CLIP, PMID 22100165 (2):
PCP4L1, TPST2

Weak evidence from PAR-CLIP, PMID 22291592 (2):
CREB1, STAT5B

Weak evidence from PAR-CLIP, PMID 23446348 (5):
- SF3B3 (splicing factor 3b subunit 3)
- CALM3 (calmodulin 3)
- MED28 (mediator complex subunit 28)
- SRM (spermidine synthase)
- GPN2 (GPN-loop GTPase 2)

Weak evidence from PAR-CLIP, PMID 23592263 (52):
- ZNF212 (zinc finger protein 212)
- PDP2 (pyruvate dehydrogenase phosphatase catalytic subunit 2)
- ASPH (aspartate beta-hydroxylase)
- ANKRD40 (ankyrin repeat domain 40)
- CALR (calreticulin)
- SEPTIN8 (septin 8)
- WFIKKN2 (WAP, follistatin/kazal, immunoglobulin, kunitz and netrin domain containing 2)
- MEX3A (mex-3 RNA binding family member A)
- TAB2 (TGF-beta activated kinase 1 (MAP3K7) binding protein 2)
- CTDNEP1 (CTD nuclear envelope phosphatase 1)
- VASH1 (vasohibin 1)
- MAP3K9 (mitogen-activated protein kinase kinase kinase 9)
- MCRIP1 (MAPK regulated corepressor interacting protein 1)
- TLR5 (toll like receptor 5)
- YWHAE (tyrosine 3-monooxygenase/tryptophan 5-monooxygenase activation protein epsilon)
- SPNS1 (SPNS lysolipid transporter 1, lysophospholipid)
- NFIC (nuclear factor I C)
- ATG9A (autophagy related 9A)
- IP6K1 (inositol hexakisphosphate kinase 1)
- E2F3 (E2F transcription factor 3)
- EIF1 (eukaryotic translation initiation factor 1)
- SPRY4 (sprouty RTK signaling antagonist 4)
- ARHGEF2 (Rho/Rac guanine nucleotide exchange factor 2)
- REXO1 (RNA exonuclease 1 homolog)
- ARRB2 (arrestin beta 2)
- LASP1 (LIM and SH3 protein 1)
- PEDS1 (plasmanylethanolamine desaturase 1)
- SP1 (Sp1 transcription factor)
- HLA-DOA (major histocompatibility complex, class II, DO alpha)
- NOS1AP (nitric oxide synthase 1 adaptor protein)
- ILRUN (inflammation and lipid regulator with UBA-like and NBR1-like domains)
- YIPF2 (Yip1 domain family member 2)
- NRG4 (neuregulin 4)
- GPRC5A (G protein-coupled receptor class C group 5 member A)
- PNMA8B (PNMA family member 8B)
- OLR1 (oxidized low density lipoprotein receptor 1)
- UBE2V1 (ubiquitin conjugating enzyme E2 V1)
- ABCC5 (ATP binding cassette subfamily C member 5)
- BARHL1 (BarH like homeobox 1)
- PEDS1-UBE2V1 (PEDS1-UBE2V1 readthrough)
- IGF2 (insulin like growth factor 2)
- TMBIM6 (transmembrane BAX inhibitor motif containing 6)
- RIN3 (Ras and Rab interactor 3)
- NAV1 (neuron navigator 1)
- CLCN7 (Cl-/H+ antiporter 7)
- EVI5L (ecotropic viral integration site 5 like)
- ZMAT5 (zinc finger matrin-type 5)
- MSANTD3 (Myb/SANT DNA binding domain containing 3)
- KMT5A (lysine methyltransferase 5A)
- HSD11B1L (hydroxysteroid 11-beta dehydrogenase 1 like)
- ZBTB46 (zinc finger and BTB domain containing 46)
- TACR3 (tachykinin receptor 3)

Weak evidence from PAR-CLIP, PMID 24398324 (3):
KRT8, RBPJL, TXNIP

Weak evidence from PAR-CLIP, PMID 26701625 (34):
NPTXR, MSN, ADIRF, ZNF609, CFL1, DMTN, PABPN1, PPIB, SCAMP2, MTMR3, ZNF787, WASF2, PTGES2, LARP1, TTLL12, C22orf39, LMNB2, PPP1R9B, RNF187, WDR45B, TRMU, NACC1, OGDH, MAFG, CAMTA2,
APEX1, SBNO1, FOXK1, RPL7L1, MLF2, SHANK3, KMT2B, TTYH3, SEPTIN9

Weak evidence from PAR-CLIP, PMID 27292025 (9):
EIF5AL1, GDE1, NFIX, PPIA, RAB5C, RPS6KL1, SPATA2, STIM1, ZNF805
